WDR82 (WD repeat domain 82)
Signalling relations curated in SPIKE. Organism: Homo sapiens.

- Member of: SETD1-COMPASS (complex); MLL1/2-COMPASS (complex)
- Interacts with: CUL4B (Y2H) [PMID 17145710]